EC 2.6.1.14: asparagine-oxo-acid transaminase (BRENDA)
Reaction: L-asparagine + a 2-oxo carboxylate = 2-oxosuccinamate + an amino acid
Class: Transferases > Transferring nitrogenous groups > Transaminases
Synonyms: aminotransferase, asparagine-keto acid, asparagine keto-acid transaminase, asparagine oxoacid aminotransferase, asparagine-pyruvate transaminase
BRENDA pathways: aspartate and asparagine metabolism; methionine metabolism
MetaCyc pathways: L-asparagine degradation II; L-methionine degradation III
KEGG pathways: Alanine, aspartate and glutamate metabolism

Protein:
- Rattus norvegicus, Mus musculus [Meister 1954, Cooper 1977, Maul 1986, hongo 1987]
- AGT1 (Q56YA5); Arabidopsis thaliana [Liepman 2019]
- aspB (Q8DTM1); Streptococcus mutans serotype c, Streptococcus mutans serotype c ATCC 700610, Streptococcus mutans serotype c UA159 [Moriya 2016]

Reaction and mechanism:
- L-asparagine + a 2-oxo carboxylate = 2-oxosuccinamate + an amino acid (ping-pong mechanism); Rattus norvegicus [Cooper 1977]

Natural substrates and products:
- glyoxylate + amino acid -> ?; Rattus norvegicus [Cooper 1977]
- L-asparagine + 3-hydroxypyruvate -> 2-oxosuccinamate + L-serine; Arabidopsis thaliana [Liepman 2019]
- L-asparagine + glyoxylate -> 2-oxosuccinamate + glycine; Arabidopsis thaliana [Liepman 2019]
- L-asparagine + pyruvate -> 2-oxosuccinamate + L-alanine; Arabidopsis thaliana [Liepman 2019]

Substrates and products:
- no or very low activity with: L-valine, L-isoleucine, L-alloisoleucine, L-tertiary-leucine, L-2-aminophenylacetic acid, L-glutamic acid, L-aspartic acid; Rattus norvegicus [Meister 1954]
- the following 2-oxo acids are inactive at concentrations of 20 mM: 2-oxoglutarate, oxaloacetate, 2-oxoisopentanoate, L-2-oxo-3-methylvalerate, 3-sulfopyruvate, 3-hydroxy-2-oxobutanoate, trimethylpyruvate; Rattus norvegicus [Cooper 1977]
- 2-oxosuccinamic acid + aspartate -> L-asparagine + 2-oxo-propane-1,3-dioate; Rattus norvegicus [Cooper 1977]
- 2-oxosuccinamic acid + L-2-aminobutanoic acid -> L-asparagine + 2-oxobutanoate; Rattus norvegicus, Mus musculus [Meister 1954, Maul 1986]
- 2-oxosuccinamic acid + L-2-aminobutanoic acid <=> L-asparagine + 2-oxobutanoate; Rattus norvegicus [Cooper 1977]
- 2-oxosuccinamic acid + L-alanine -> L-asparagine + pyruvate; Rattus norvegicus, Mus musculus [Meister 1954, Cooper 1977, Maul 1986]
- 2-oxosuccinamic acid + L-cysteine -> L-asparagine + 3-mercapto-2-oxopropanoate; Rattus norvegicus [Cooper 1977]
- 2-oxosuccinamic acid + L-ethionine -> L-asparagine + 4-ethylsulfanyl-2-oxobutanoate; Rattus norvegicus [Meister 1954]
- 2-oxosuccinamic acid + L-glutamine -> L-asparagine + L-glutamate; Rattus norvegicus, Mus musculus [Meister 1954, Cooper 1977, Maul 1986]
- 2-oxosuccinamic acid + L-histidine -> L-asparagine + 3-(1H-imidazol-4-yl)-2-oxopropanoate; Rattus norvegicus [Meister 1954]
- 2-oxosuccinamic acid + L-homocysteine -> L-asparagine + 4-mercapto-2-oxobutanoate; Mus musculus [Maul 1986]
- 2-oxosuccinamic acid + L-homoserine -> L-asparagine + 4-hydroxy-2-oxobutanoate; Rattus norvegicus [Cooper 1977]
- 2-oxosuccinamic acid + L-leucine -> L-asparagine + 4-methyl-2-oxopentanoate; Rattus norvegicus, Mus musculus [Meister 1954, Cooper 1977, Maul 1986]
- 2-oxosuccinamic acid + L-methionine -> L-asparagine + 4-methylsulfanyl-2-oxobutanoate; Rattus norvegicus [Meister 1954]
- 2-oxosuccinamic acid + L-methionine <=> L-asparagine + 4-methylsulfanyl-2-oxobutanoate; Rattus norvegicus, Mus musculus [Cooper 1977, Maul 1986]
- 2-oxosuccinamic acid + L-methylcysteine -> L-asparagine + ?; Rattus norvegicus [Cooper 1977]
- 2-oxosuccinamic acid + L-norleucine -> L-asparagine + 2-oxohexanoate; Rattus norvegicus [Meister 1954]
- 2-oxosuccinamic acid + L-norvaline -> L-asparagine + 2-oxopentanoate; Rattus norvegicus, Mus musculus [Meister 1954, Maul 1986]
- 2-oxosuccinamic acid + L-phenylalanine -> L-asparagine + 2-oxo-3-phenylpropanoate; Rattus norvegicus [Meister 1954, Cooper 1977]
- 2-oxosuccinamic acid + L-serine -> L-asparagine + 3-hydroxy-2-oxopropanoate; Rattus norvegicus [Meister 1954, Cooper 1977]
- 2-oxosuccinamic acid + L-tryptophan -> L-asparagine + 3-indole-2-oxopropanoate; Rattus norvegicus [Meister 1954]
- 2-oxosuccinamic acid + L-tyrosine -> L-asparagine + 3-(4-hydroxyphenyl)-2-oxopropanoate; Rattus norvegicus [Meister 1954]
- glyoxylate + L-asparagine -> ? + 2-oxosuccinamate; Rattus norvegicus [Cooper 1977]
- L-asparagine + 2-oxobutanoate <=> 2-oxosuccinamate + 2-aminobutanoate (weak); Rattus norvegicus [Cooper 1977]
- L-asparagine + 2-oxoisohexanoate -> 2-oxosuccinamate + 2-aminoisohexanoate; Mus musculus [Maul 1986]
- L-asparagine + 2-oxosuccinamate -> 2-oxosuccinamate + L-asparagine; Rattus norvegicus [Cooper 1977]
- L-asparagine + 4-hydroxy-2-oxoglutarate -> 2-oxosuccinamate + 2-amino-4-hydroxyglutarate; Mus musculus [Maul 1986]
- L-asparagine + 4-methylsulfanyl-2-oxobutanoate <=> 2-oxosuccinamate + L-methionine; Rattus norvegicus [Cooper 1977]
- L-asparagine + 4-methylsulfanyl-2-oxobutanoate <=> 2-oxosuccinamate + L-methionine (weak); Mus musculus [Maul 1986]
- L-asparagine + glyoxylate -> 2-oxosuccinamate + glycine; Rattus norvegicus, Mus musculus [Cooper 1977, Maul 1986]
- L-asparagine + L-glutamate -> 2-oxosuccinamate + L-glutamine; Streptococcus mutans serotype c, Streptococcus mutans serotype c ATCC 700610, Streptococcus mutans serotype c UA159 [Moriya 2016]
- L-asparagine + pyruvate -> 2-oxosuccinamate + L-alanine; Rattus norvegicus, Mus musculus [Cooper 1977, Maul 1986]
- L-phenylalanine + pyruvate -> phenylpyruvate + L-alanine; Rattus norvegicus [hongo 1987]
- phenylpyruvate + L-asparagine -> L-phenylalanine + 2-oxosuccinamate; Rattus norvegicus, Mus musculus [Cooper 1977, Maul 1986]
- phenylpyruvate + L-glutamine -> L-phenylalanine + 2-oxoglutaramate; Mus musculus [Maul 1986]
- phenylpyruvate + L-homoserine -> phenylalanine + 4-hydroxy-2-oxobutanoate; Mus musculus [Maul 1986]
- phenylpyruvate + methionine -> L-phenylalanine + 4-methylsulfanyl-2-oxobutanoate; Mus musculus [Maul 1986]

Cofactors:
- pyridoxal 5'-phosphate (PLP, is bound at the active site but is not held in place by covalent interactions); Arabidopsis thaliana [Liepman 2019]
- pyridoxal 5'-phosphate (a pyridoxal phosphate protein); Rattus norvegicus [Meister 1954]

Inhibitors (-):
- strong substrate and product inhibition; Mus musculus [Maul 1986]
- (NH4)2SO4 (at high concentration); Mus musculus [Maul 1986]
- AgNO3; Mus musculus [Maul 1986]
- Aminooxyacetate; Mus musculus [Maul 1986]
- D-cycloserine (weak); Mus musculus [Maul 1986]
- glycine; Rattus norvegicus [Cooper 1977]
- glycine (asparagine/pyruvate reaction); Mus musculus [Maul 1986]
- HgCl2; Mus musculus [Maul 1986]
- homoserine (asparagine/pyruvate reaction); Mus musculus [Maul 1986]
- homoserine (asparagine/pyruvate reaction; DL-isomer); Rattus norvegicus [Cooper 1977]
- hydroxylamine; Mus musculus [Maul 1986]
- KCN; Mus musculus [Maul 1986]
- L-2-aminobutanoate (weak, asparagine/pyruvate reaction); Rattus norvegicus [Cooper 1977]
- L-alanine (weak, asparagine/pyruvate reaction); Rattus norvegicus [Cooper 1977]
- L-aspartate; Rattus norvegicus [Cooper 1977]
- L-aspartate (weak, asparagine/pyruvate reaction); Mus musculus [Maul 1986]
- L-cysteine; Mus musculus [Maul 1986]
- L-glutamate (weak, asparagine/pyruvate reaction); Mus musculus [Maul 1986]
- L-glutamine; Rattus norvegicus [Cooper 1977]
- L-glutamine (asparagine/pyruvate reaction); Mus musculus [Maul 1986]
- L-methionine-SR-sulfoxime (asparagine/pyruvate reaction); Rattus norvegicus [Cooper 1977]
- leucine (asparagine/pyruvate reaction); Mus musculus [Maul 1986]
- leucine (asparagine/pyruvate reaction; weak); Rattus norvegicus [Cooper 1977]
- methionine (asparagine/pyruvate reaction); Mus musculus [Maul 1986]
- methionine (asparagine/pyruvate reaction; L-isomer); Rattus norvegicus [Cooper 1977]
- N-ethylmaleimide; Mus musculus [Maul 1986]
- norvaline (asparagine/pyruvate reaction); Mus musculus [Maul 1986]
- p-chloromercuribenzoate; Mus musculus [Maul 1986]
- phenylalanine; Mus musculus, Rattus norvegicus [Maul 1986, hongo 1987]
- S-methyl-L-cysteine (asparagine/pyruvate reaction); Rattus norvegicus [Cooper 1977]
- serine (asparagine/pyruvate reaction); Rattus norvegicus, Mus musculus [Cooper 1977, Maul 1986]

KM:
- 0.03 mM for L-methionine (cosubstrate phenylpyruvate); Mus musculus [Maul 1986]
- 0.077 mM for glyoxylate (cosubstrate L-asparagine); Rattus norvegicus [Cooper 1977]
- 0.35 mM for 4-methylsulfanyl-2-oxobutanoate (cosubstrate L-asparagine); Rattus norvegicus [Cooper 1977]
- 0.43 mM for L-glutamine (cosubstrate phenylpyruvate); Mus musculus [Maul 1986]
- 0.45 mM for phenylpyruvate (cosubstrate L-asparagine); Rattus norvegicus [Cooper 1977]
- 1 mM for L-asparagine (cosubstrate phenylpyruvate); Mus musculus [Maul 1986]
- 1.4 mM for L-homoserine (cosubstrate phenylpyruvate); Mus musculus [Maul 1986]
- 100 mM for 2-oxobutanoate (cosubstrate L-asparagine); Rattus norvegicus [Cooper 1977]
- 2.5 mM for 2-oxosuccinamate (cosubstrate L-asparagine); Rattus norvegicus [Cooper 1977]
- 21.4 mM for L-glutamine (cosubstrate 2-oxosuccinamate); Mus musculus [Maul 1986]
- 24.7 mM for L-homocysteine (cosubstrate 2-oxosuccinamate); Mus musculus [Maul 1986]
- 28.7 mM for L-leucine (cosubstrate 2-oxosuccinamate); Mus musculus [Maul 1986]
- 28.8 mM for L-2-aminobutanoic acid (cosubstrate 2-oxosuccinamate); Mus musculus [Maul 1986]
- 4.8 mM for L-alanine (cosubstrate 2-oxosuccinamate); Mus musculus [Maul 1986]
- 5.1 mM for pyruvate (cosubstrate L-asparagine); Rattus norvegicus [Cooper 1977]
- 6.5 mM for L-norvaline (cosubstrate 2-oxosuccinamate); Mus musculus [Maul 1986]
- 6.8 mM for L-methionine (cosubstrate 2-oxosuccinamate); Mus musculus [Maul 1986]

Specific activity:
- highest activity at pH 8.5 in N,N-bis(2-hydroxyethyl)glycine buffer and 4-(2-hydroxyethyl)-1-piperazinepropane sulfonic acid buffer, low activity in borate buffer and glycylglycine buffer; Mus musculus [Maul 1986]
- similar activity in glycylglycine, ammediol and Tris/HCl buffer; Rattus norvegicus [Cooper 1977]
- 0.25 µmol/min/mg; Rattus norvegicus [Cooper 1977]
- 5.08 µmol/min/mg; Mus musculus [Maul 1986]

Function:
- development and evaluation of a method for the prediction of possible genes of orphan enzyme reactions where any associated gene sequences are not determined to date. The candidate enzyme gene of a reaction is detected using the chemical structures of the substrate-product pair (reactant pair). The proposed method is based on a search for similar reactant pairs in a reference database (KEGG database) and offers orthologeous groups that possibly mediate the given reaction. One example is the asparagine oxo-acid transaminase (R01346, EC 2.6.1.14), which transfers an amino group from asparagine to glutamate, the paralogue reactant pair is the asparagine-oxaloacetamide pair correlated to gene SMU_24 (UniProt ID Q8DWM1); Streptococcus mutans serotype c [Moriya 2016]
- in the enzyme crystal, another dimer related by noncrystallographic symmetry makes close interactions to form a tetramer mediated in part by an extra carboxyl-terminal helix conserved in plant homologues of AGT1. Residues Tyr35' and Arg36', entering the active site from the other subunits in the dimer, mediate interactions between AGT and L-serine when used as a substrate. Structural model of AGT1 and structure-function analysis, structure comparisons, detailed overview; Arabidopsis thaliana [Liepman 2019]
- physiological function (Arabidopsis thaliana asparagine aminotransferase (AGT1) is a multifunctional class IV aminotransferase protein that catalyzes transamination reactions using L-serine, L-alanine, and L-asparagine as amino donors and glyoxylate, pyruvate, and hydroxypyruvate as amino acceptors. AGT1 is a peroxisomal aminotransferase with a central role in photorespiration. This enzyme catalyzes various aminotransferase reactions, including serine:glyoxylate, alanine:glyoxylate, and asparagine:glyoxylate transaminations); Arabidopsis thaliana [Liepman 2019]

Localisation:
- cytosol; Mus musculus [Maul 1986]
- mitochondrion; Mus musculus, Rattus norvegicus [Maul 1986, hongo 1987]
- peroxisome (the C-terminal tripeptide Ser-Arg-Ile (residues 399-401) constitute a type 1 peroxisomal targeting sequence (PTS1)); Arabidopsis thaliana [Liepman 2019]

Source tissue:
- no activity in rat brain and skeletal muscle; Rattus norvegicus [Meister 1954]
- liver; Rattus norvegicus, Mus musculus [Meister 1954, Cooper 1977, Maul 1986, hongo 1987]

Variants:
- P251L (the sat mutation likely affects the dimer interface near the catalytic site, phenotype overview. The point mutation renders the sat mutant plants lethally stunted when grown in normal atmospheric conditions); Arabidopsis thaliana [Liepman 2019]

Subunits:
- dimer (crystal structure, enzyme in solution, catalytic enzyme form); Arabidopsis thaliana [Liepman 2019]
- tetramer (in the enzyme crystal, another dimer related by noncrystallographic symmetry makes close interactions to form a tetramer mediated in part by an extra carboxyl-terminal helix conserved in plant homologues of AGT1); Arabidopsis thaliana [Liepman 2019]

Molecular weight:
- 70800 Da (mouse mitochondrial enzyme); Mus musculus [Maul 1986]

pH optimum:
- 8.2 (assay at); Rattus norvegicus [Meister 1954]
- 8.5-8.6; Rattus norvegicus [Cooper 1977]

Temperature optimum:
- 37 °C (assay at); Rattus norvegicus [Meister 1954, Cooper 1977]

Crystal structure:
- enzyme in apoform and complexed with L-serine, large, greenish-yellow crystals grow from drops containing equal volumes of 11 mg/ml protein in 0.2 mM PLP, 10% glycerol, and 100 mM Tris- HCl pH 8.5, and precipitant solution containing 4.1--4.2 M sodium formate, equilibration against the same precipitant, several days, at room temperature, X-ray diffraction structure determination and analysis at 2.2 A and 2.1 A resolution, respectively, modelling; Arabidopsis thaliana [Liepman 2019]

Cloning:
- the gene SMU_1312 encoding the enzyme is not directly identified, but the paralogue gene most similar to the asparagine oxo-acid transaminase gene SMU_24 is identified; Streptococcus mutans serotype c [Moriya 2016]

Names used:
- see also EC 2.6.1.45 and 2.6.1.44; Arabidopsis thaliana [Liepman 2019]
- AGT1; Arabidopsis thaliana [Liepman 2019]
- asparagine aminotransferase; Arabidopsis thaliana [Liepman 2019]
- asparagine oxo-acid transaminase; Streptococcus mutans serotype c [Moriya 2016]
- asparagine:glyoxylate transaminase; Arabidopsis thaliana [Liepman 2019]
- aspB; Streptococcus mutans serotype c [Moriya 2016]
- SMU_1312; Streptococcus mutans serotype c [Moriya 2016]

References:
[Meister 1954] Meister, A.; Fraser, P.E. Enzymatic formation of L-asparagine by transamination (1954), J. Biol. Chem., 210, 37-43.
[Cooper 1977] Cooper, A.J.L. Asparagine transaminase from rat liver (1977), J. Biol. Chem., 252, 2032-2038.
[Maul 1986] Maul, D.M.; Schuster, S.M. Kinetic properties and characteristics of mouse liver mitochondrial asparagine aminotransferase (1986), Arch. Biochem. Biophys., 251, 585-593.
[hongo 1987] hongo, S.; Ito, H.; Takeda, M.; Sato, T. Identity of rat liver mitochondrial asparagine-pyruvate transaminase with phenylalanine-pyruvate transaminase (1987), Enzyme, 36, 232-238.
[Liepman 2019] Liepman, A.H.; Vijayalakshmi, J.; Peisach, D.; Hulsebus, B.; Olsen, L.J.; Saper, M.A. Crystal structure Of photorespiratory alanine glyoxylate aminotransferase 1 (AGT1) from Arabidopsis thaliana (2019), Front. Plant Sci., 10, 1229 .
[Moriya 2016] Moriya, Y.; Yamada, T.; Okuda, S.; Nakagawa, Z.; Kotera, M.; Tokimatsu, T.; Kanehisa, M.; Goto, S. Identification of enzyme genes using chemical structure alignments of substrate-product pairs (2016), J. Chem. Inf. Model., 56, 510-516 .